Curated chemical-gene interactions, Comparative Toxicogenomics Database
Organism: Homo sapiens

The compound results in decreased expression of mRNA:
- COL1A1 (PMID 35901086)

Interactions in context:
- the compound inhibits the reaction [TGFB1 protein results in increased expression of COL1A1 mRNA] (PMID 35901086)
- the compound inhibits the reaction [TGFB1 protein results in increased secretion of COL1A1 protein] (PMID 35901086)

Effects on cell and tissue processes:
- the compound inhibits the reaction [TGFB1 protein results in increased myofibroblast differentiation], in Lung, Myofibroblasts, Cells, Cultured (PMID 35901086)

Compound: ogerin (MeSH C000603339)
